Organism: Mus musculus
Source: MitoCarta3.0 (Rath et al. 2021, PMID:33174596)

Members (6):
- Micu2: (inner membrane)
- Micu3: (inner membrane)
- Mcu: (inner membrane)
- Micu1: (inner membrane)
- Mcub: (inner membrane)
- Smdt1 (single-pass membrane protein with aspartate rich tail 1): (inner membrane)

Mitochondrial pathway: Calcium uniporter
Parent terms: is a Small molecule transport
